Subunit: ING2
Organism: Homo sapiens

Complexes listed under this subunit:
- CCAAT-binding factor complex: NFYA, NFYB, NFYC, ING2 [Compleat; PMID 15243141]